MCAM (melanoma cell adhesion molecule)
Signalling relations curated in SPIKE. Organism: Homo sapiens.

- Upstream: E2F1 activates (+) MCAM by transcription regulation. Generated from Curie catalysis cre957 and reaction () [Calzone 2008, PMID 18319725]
- Interacts with: ATF7IP (Y2H) [PMID 15231748]; FYN (IP) [PMID 16713569]; UBE2O (Y2H) [PMID 19549727]